# allicin
Type: natural product

Targets:
TRPA1 [TRPA1] (activator, agonist, non-selective; pEC50 5.1; human; covalent; PMID 16103371)
TRPA1 [Trpa1] (activator, agonist; pEC50 5.9; mouse; PMID 15916949)
TRPV1 [Trpv1] (activator, agonist; pEC50 3.9-4.6; rat; PMID 15916949)
TRPV1 [TRPV1] (channel blocker, non-selective; human)